Curated chemical-gene interactions, Comparative Toxicogenomics Database (part 2 of 2)
Organism: Homo sapiens

- geranylgeranyl pyrophosphate inhibits the reaction [the compound promotes the reaction [Sulindac results in increased apoptotic process]], in Colon, Cell Line, Tumor (PMID 10500066)
- geranylgeranyl pyrophosphate inhibits the reaction [the compound results in increased apoptotic process], in Ovary, Cell Line, Tumor (PMID 18766339)
- geranylgeranyl pyrophosphate inhibits the reaction [the compound results in increased apoptotic process], in Saphenous Vein, Muscle, Smooth, Cell Line (PMID 11483865)
- L 744832 promotes the reaction [the compound results in increased apoptotic process], in B-Lymphocytes, Cell Line, Tumor (PMID 16156861)
- [the compound co-treated with TNFSF10 protein] results in increased apoptotic process, in Neuroglia, Cell Line, Tumor (PMID 17928957)
- the compound inhibits the reaction [APP protein results in increased apoptotic process], in Brain, Cell Line, Tumor (PMID 17234346)
- the compound inhibits the reaction [PDGFB protein results in increased apoptotic process], in Muscle, Smooth, Vascular, Cells, Cultured (PMID 11483865)
- the compound promotes the reaction [Cisplatin results in increased apoptotic process], in HT29 Cells (PMID 10473109)
- the compound promotes the reaction [Doxorubicin results in increased apoptotic process], in Ovary, Cell Line, Tumor (PMID 20298590)
- the compound promotes the reaction [Fluorouracil results in increased apoptotic process], in HT29 Cells (PMID 10473109)
- the compound promotes the reaction [Gefitinib results in increased apoptotic process], in Lung, Cell Line, Tumor (PMID 19760159)
- the compound promotes the reaction [Paclitaxel results in increased apoptotic process], in HL-60 Cells (PMID 12467231)
- the compound promotes the reaction [Sulindac results in increased apoptotic process], in Colon, Cell Line, Tumor (PMID 10500066)
- the compound promotes the reaction [Tamoxifen results in increased apoptotic process], in Mammary Glands, Human, Cell Line, Tumor (PMID 18815881)
- the compound results in increased apoptotic process, in Granulocyte Precursor Cells, Cell Line, Tumor (PMID 11448925)
- the compound results in increased apoptotic process, in Jurkat Cells (PMID 15705602)
- the compound results in increased apoptotic process, in B-Lymphocytes, Cell Line, Tumor (PMID 12094262, 15705602, 16156861)
- the compound results in increased apoptotic process, in Plasma Cells, Cell Line, Tumor (PMID 15705602)
- the compound results in increased apoptotic process, in Prostate, Stromal Cells, Cells, Cultured (PMID 9141529)
- the compound results in increased apoptotic process, in Epithelium, Cell Line, Tumor (PMID 9603146)
- the compound results in increased apoptotic process, in Fibroblasts, Cells, Cultured (PMID 9872842)
- the compound results in increased apoptotic process, in Cerebellum, Cell Line, Tumor (PMID 10360474)
- the compound results in increased apoptotic process, in HT29 Cells (PMID 10473109)
- the compound results in increased apoptotic process, in B-Lymphocytes, Cells, Cultured (PMID 10502407)
- the compound results in increased apoptotic process, in Cerebrum, Cell Line, Tumor (PMID 11307620)
- the compound results in increased apoptotic process, in Thyroid Gland, Cell Line (PMID 11720884)
- the compound results in increased apoptotic process, in Thyroid Gland, Tumor Cells, Cultured (PMID 12843138)
- the compound results in increased apoptotic process, in Thyroid Gland, Cell Line, Tumor (PMID 12933658)
- the compound results in increased apoptotic process, in Ovary, Cell Line, Tumor (PMID 18766339, 20298590)
- the compound results in increased apoptotic process, in Colon, Cell Line, Tumor (PMID 17472962)
- the compound results in increased apoptotic process, in Lung, Cell Line, Tumor (PMID 18034278)
- the compound results in increased apoptotic process, in Cell Line, Tumor (PMID 20694854)
- the compound results in increased apoptotic process, in HL-60 Cells (PMID 10203554, 18231920, 9605009)
- the compound results in increased apoptotic process, in Saphenous Vein, Muscle, Smooth, Cell Line (PMID 11483865)
- the compound results in increased apoptotic process, in U937 Cells (PMID 18231920)
- the compound results in increased apoptotic process, in Umbilical Veins, Endothelial Cells, Cells, Cultured (PMID 11839765)
- the compound results in increased apoptotic process, in Breast, Cell Line, Tumor (PMID 15180944)
- Mevalonic Acid inhibits the reaction [the compound promotes the reaction [Cisplatin results in increased apoptotic process]], in HT29 Cells (PMID 10473109)
- Mevalonic Acid inhibits the reaction [the compound promotes the reaction [Fluorouracil results in increased apoptotic process]], in HT29 Cells (PMID 10473109)
- Mevalonic Acid inhibits the reaction [the compound promotes the reaction [Sulindac results in increased apoptotic process]], in Colon, Cell Line, Tumor (PMID 10500066)
- Mevalonic Acid inhibits the reaction [the compound results in increased apoptotic process], in Prostate, Stromal Cells, Cells, Cultured (PMID 9141529)
- Mevalonic Acid inhibits the reaction [the compound results in increased apoptotic process], in Epithelium, Cell Line, Tumor (PMID 9603146)
- Mevalonic Acid inhibits the reaction [the compound results in increased apoptotic process], in Fibroblasts, Cells, Cultured (PMID 9872842)
- Mevalonic Acid inhibits the reaction [the compound results in increased apoptotic process], in Thyroid Gland, Cell Line, Tumor (PMID 12933658)
- Mevalonic Acid inhibits the reaction [the compound results in increased apoptotic process], in Ovary, Cell Line, Tumor (PMID 20298590)
- Mevalonic Acid inhibits the reaction [the compound results in increased apoptotic process], in Cell Line, Tumor (PMID 20694854)
- Mevalonic Acid inhibits the reaction [the compound results in increased apoptotic process], in Saphenous Vein, Muscle, Smooth, Cell Line (PMID 11483865)
- Mevalonic Acid inhibits the reaction [the compound results in increased apoptotic process], in HL-60 Cells (PMID 18231920)
- Mevalonic Acid inhibits the reaction [the compound results in increased apoptotic process], in B-Lymphocytes, Cell Line, Tumor (PMID 12094262)
- TRP53 protein promotes the reaction [the compound results in increased apoptotic process], in Cerebrum, Cell Line, Tumor (PMID 11307620)
- the compound analog results in increased bleb assembly, in A549 Cells (PMID 26863638)
- the compound analog results in increased bleb assembly, in Lung, Cell Line, Tumor (PMID 26863638)
- the compound results in increased cAMP biosynthetic process, in Knee, Synovial Membrane, Synoviocytes, Cells, Cultured (PMID 38432573)
- Cholesterol affects the reaction [the compound affects cell cycle], in HL-60 Cells (PMID 11470239)
- geranylgeranyl pyrophosphate inhibits the reaction [the compound affects cell cycle], in Saphenous Vein, Muscle, Smooth, Cell Line (PMID 11483865)
- the compound affects cell cycle, in B-Lymphocytes, Cells, Cultured (PMID 10502407)
- the compound affects cell cycle, in HL-60 Cells (PMID 10203554, 11470239, 9605009)
- the compound affects cell cycle, in Saphenous Vein, Muscle, Smooth, Cell Line (PMID 11483865)
- the compound affects cell cycle, in Breast, Cell Line, Tumor (PMID 15180944)
- the compound promotes the reaction [Paclitaxel results in decreased cell cycle], in K562 Cells (PMID 12467231)
- the compound promotes the reaction [Paclitaxel results in decreased cell cycle], in HL-60 Cells (PMID 12467231)
- the compound results in decreased cell cycle, in Cerebellum, Cell Line, Tumor (PMID 10360474)
- the compound results in decreased cell cycle, in Neuroglia, Cell Line, Tumor (PMID 17928957)
- the compound results in decreased cell cycle, in Lung, Cell Line, Tumor (PMID 18034278)
- the compound results in decreased cell cycle, in Breast, Tumor Cells, Cultured (PMID 9044834)
- Mevalonic Acid affects the reaction [the compound affects cell cycle], in HL-60 Cells (PMID 11470239)
- Mevalonic Acid inhibits the reaction [the compound affects cell cycle], in Saphenous Vein, Muscle, Smooth, Cell Line (PMID 11483865)
- the compound inhibits the reaction [APP protein results in increased cell death], in Neurons, Cell Line, Tumor (PMID 29341888)
- the compound results in increased cell death, in K562 Cells (PMID 11154978)
- the compound results in increased cell death, in Bone Marrow, Cell Line, Tumor (PMID 11154978)
- the compound results in increased cell death, in Hematopoietic Stem Cells, Cells, Cultured (PMID 11154978)
- the compound results in increased cell death, in Thorax, Cell Line, Tumor (PMID 24518598)
- the compound results in increased cell death, in Lung, Cell Line, Tumor (PMID 24518598)
- the compound results in increased cell death, in Larynx, Cell Line, Tumor (PMID 24518598)
- the compound results in increased cell differentiation, in Thyroid Gland, Tumor Cells, Cultured (PMID 12843138)
- the compound results in increased cell differentiation, in Cell Line, Tumor (PMID 20694854)
- Mevalonic Acid inhibits the reaction [the compound results in increased cell differentiation], in Cell Line, Tumor (PMID 20694854)
- Doxorubicin promotes the reaction [the compound results in decreased cell population proliferation], in Ovary, Cell Line, Tumor (PMID 20298590)
- [Gefitinib co-treated with the compound] results in decreased cell population proliferation, in Lung, Cell Line, Tumor (PMID 19760159)
- geranylgeranyl pyrophosphate inhibits the reaction [the compound results in decreased cell population proliferation], in Saphenous Vein, Muscle, Smooth, Cell Line (PMID 11483865)
- L 744832 promotes the reaction [the compound results in decreased cell population proliferation], in B-Lymphocytes, Cell Line, Tumor (PMID 16156861)
- the compound inhibits the reaction [Potassium Dichromate results in decreased cell population proliferation], in Skin, Fibroblasts, Cell Line (PMID 23718831)
- the compound inhibits the reaction [Potassium Dichromate results in decreased cell population proliferation], in HEK293 Cells (PMID 23718831)
- the compound inhibits the reaction [[Potassium Dichromate results in decreased cell population proliferation] which results in increased abundance of Cholesterol], in HEK293 Cells (PMID 23718831)
- the compound inhibits the reaction [[Potassium Dichromate results in decreased cell population proliferation] which results in increased abundance of Cholesterol], in Skin, Fibroblasts, Cell Line (PMID 23718831)
- the compound results in decreased cell population proliferation, in Cell Line, Tumor (PMID 18199328)
- the compound results in decreased cell population proliferation, in Endothelial Cells (PMID 15160275)
- the compound results in decreased cell population proliferation, in Jurkat Cells (PMID 15705602)
- the compound results in decreased cell population proliferation, in B-Lymphocytes, Cell Line, Tumor (PMID 12094262, 15705602, 16156861)
- the compound results in decreased cell population proliferation, in Plasma Cells, Cell Line, Tumor (PMID 15705602)
- the compound results in decreased cell population proliferation, in Cerebellum, Cell Line, Tumor (PMID 10360474)
- the compound results in decreased cell population proliferation, in Lung, Cell Line, Tumor (PMID 18034278)
- the compound results in decreased cell population proliferation, in Ovary, Cell Line, Tumor (PMID 20298590)
- the compound results in decreased cell population proliferation, in Leukocytes, Cell Line, Tumor (PMID 9605009)
- the compound results in decreased cell population proliferation, in HL-60 Cells (PMID 10203554, 11470239, 18231920)
- the compound results in decreased cell population proliferation, in CD4-Positive T-Lymphocytes (PMID 20948439)
- the compound results in decreased cell population proliferation, in CD8-Positive T-Lymphocytes (PMID 20948439)
- the compound results in decreased cell population proliferation, in Saphenous Vein, Muscle, Smooth, Cell Line (PMID 11483865)
- the compound results in decreased cell population proliferation, in U937 Cells (PMID 18231920)
- the compound results in decreased cell population proliferation, in Breast, Cell Line, Tumor (PMID 15180944)
- Mevalonic Acid inhibits the reaction [the compound results in decreased cell population proliferation], in Saphenous Vein, Muscle, Smooth, Cell Line (PMID 11483865)
- Mevalonic Acid inhibits the reaction [the compound results in decreased cell population proliferation], in HL-60 Cells (PMID 18231920)
- Mevalonic Acid inhibits the reaction [the compound results in decreased cell population proliferation], in B-Lymphocytes, Cell Line, Tumor (PMID 12094262)
- the compound inhibits the reaction [APP protein results in decreased cellular metabolic process], in Neurons, Cell Line, Tumor (PMID 29341888)
- the compound results in increased cellular metabolic process, in HEK293 Cells (PMID 31311324)
- the compound inhibits the reaction [Biological Factors affects cholesterol metabolic process], in Hep G2 Cells (PMID 32739440)
- the compound inhibits the reaction [[Biological Factors affects cholesterol metabolic process] which results in increased abundance of Cholesterol], in Hep G2 Cells (PMID 32739440)
- the compound results in decreased glucose catabolic process, in Hep G2 Cells (PMID 26616219)
- the compound results in decreased glycosylation, in HL-60 Cells (PMID 10203554)
- the compound inhibits the reaction [[APP protein affects lipid catabolic process] which results in increased abundance of Malondialdehyde], in Neurons, Cell Line, Tumor (PMID 29341888)
- the compound results in increased negative regulation of cell population proliferation, in Knee, Synovial Membrane, Synoviocytes, Cells, Cultured (PMID 38432573)
- [Niclosamide co-treated with Fluvastatin co-treated with the compound] results in increased negative regulation of response to wounding, in Colon, Cell Line, Tumor (PMID 36008464)
- the compound results in increased positive regulation of cell death, in Liver, Cell Line, Tumor (PMID 25578243)
- the compound results in increased positive regulation of cell death, in Myoblasts, Skeletal, Cell Line, Tumor (PMID 25578243)
- the compound results in increased positive regulation of cell death, in Knee, Synovial Membrane, Synoviocytes, Cells, Cultured (PMID 38432573)
- the compound results in increased positive regulation of hyaluronan biosynthetic process, in Knee, Synovial Membrane, Synoviocytes, Cells, Cultured (PMID 38432573)
- the compound analog results in increased prostaglandin biosynthetic process, in A549 Cells (PMID 26863638)
- the compound analog results in increased prostaglandin biosynthetic process, in Lung, Cell Line, Tumor (PMID 26863638)
- N-(2-cyclohexyloxy-4-nitrophenyl)methanesulfonamide inhibits the reaction [the compound analog results in increased prostaglandin biosynthetic process], in A549 Cells (PMID 26863638)
- N-(2-cyclohexyloxy-4-nitrophenyl)methanesulfonamide inhibits the reaction [the compound analog results in increased prostaglandin biosynthetic process], in Lung, Cell Line, Tumor (PMID 26863638)
- farnesyl pyrophosphate inhibits the reaction [the compound results in increased protein prenylation], in Colon, Cell Line, Tumor (PMID 17472962)
- geranylgeranyl pyrophosphate inhibits the reaction [the compound results in increased protein prenylation], in Colon, Cell Line, Tumor (PMID 17472962)
- the compound results in decreased protein prenylation, in HL-60 Cells (PMID 10203554)
- the compound results in decreased protein prenylation, in B-Lymphocytes, Cell Line, Tumor (PMID 16156861)
- the compound results in increased protein prenylation, in Colon, Cell Line, Tumor (PMID 17472962)
- [Biological Factors results in increased response to statin] which results in increased susceptibility to the compound, in Hep G2 Cells (PMID 32739440)
- the compound inhibits the reaction [APP protein results in decreased superoxide dismutase activity], in Neurons, Cell Line, Tumor (PMID 29341888)

Compound: Lovastatin (MeSH D008148)
